1-Naphthylacetylspermine
KEGG compound C13674

Properties:
  Formula: C22H34N4O
  Exact mass: 370.2733
  Mol weight: 370.5316

Cross-references:
  CAS: 122306-11-0
  PubChem: 586266
  ChEBI: 34097
  PDB-CCD: GYY[PDBj]
  NIKKAJI: J446.343I
